Regulon: SO0072 regulon
Species: Shewanella oneidensis MR-1
Database: RegPrecise 3
Biological process: Hypothetical ABC transporter
Regulator family: GntR/Others
Regulator locus tag: SO_0072
Regulog: SO0072 - Shewanellaceae
Regulator type: Transcription factor
Regulation mode: repressor
Size: 7 genes in 2 operons
Method: comparative genomics reconstruction; positions are relative to the first gene's start codon

Regulated operons:
Operon SO0072-SO0073-SO0074
  Site: TGTATCAATGTATTAATACA at -34 (score 7.1)
  SO0072 (SO_0072): Transcriptional regulator, GntR family, YtrA subfamily
  SO0073 (SO_0073): ABC transporter, ATP-binding protein
  SO0074 (SO_0074): ABC transporter permease protein
Operon PF00561-COG4555-COG1668-SO0068
  Site: TGTATTAATACATTGATACA at -78 (score 7.1)
  PF00561 (SO0071): Hydrolase, alpha/beta hydrolase fold family
  COG4555 (SO0070): Putative ABC-type Na+ transport system, ATPase component
  COG1668 (SO0069): Predicted ABC-type Na+ efflux pump, permease component
  SO0068: hypothetical protein
